Text mining of the figure suggests these Homo sapiens genes: JAK2, JAK1, TYK2, JAK3, IFNG, EPO

Caption: Cytokine receptors are associated with distinct JAK pairing patterns. The JAK isoforms involved in each pathway vary according to the specific cytokine receptor and dictate downstream outcomes. Figure adapted from Winthrop. EPO, erythropoietin; GM-CSF, granulocyte-macrophage colony-stimulating factor; IFN, interferon; IL, interleukin; JAK, Janus kinase; TYK2, tyrosine kinase 2.
Paper: JAK selectivity and the implications for clinical inhibition of pharmacodynamic cytokine signalling by filgotinib, upadacitinib, tofacitinib and baricitinib. Paqui G Traves, et al. Ann Rheum Dis. 2021 Jul;80(7):865-875. PMC8237188, F1
Pathway figure: JAK selectivity and the implications for clinical inhibition of pharmacodynamic cytokine signalling by filgotinib, upadacitinib, tofacitinib and baricitinib
